Spermidine biosynthesis in Escherichia coli (strain K12)

Class: Amine and polyamine biosynthesis

Sub-pathway: spermidine from putrescine
Step 1 of 1: Polyamine aminopropyltransferase, gene speE (b0121), UniProt P09158, EC 2.5.1.-, 2.5.1.79, 2.5.1.16, 2.5.1.22
  S-adenosyl 3-(methylsulfanyl)propylamine + putrescine = S-methyl-5'-thioadenosine + spermidine + H(+) [RHEA:12721] PMID:23001854, PMID:4572733
  S-adenosyl 3-(methylsulfanyl)propylamine + spermidine = spermine + S-methyl-5'-thioadenosine + H(+) [RHEA:19973] PMID:4572733
  cadaverine + S-adenosyl 3-(methylsulfanyl)propylamine = aminopropylcadaverine + S-methyl-5'-thioadenosine + H(+) [RHEA:33387] PMID:4572733
  S-adenosyl 3-(methylsulfanyl)propylamine + spermidine = thermospermine + S-methyl-5'-thioadenosine + H(+) [RHEA:30515] PMID:4572733
  Regulation: The activity is thought to be regulated mainly by the availability of decarboxylated S-adenosylmethionine. Inhibited by dicyclohexylamine, S-adenosyl-1,8-diamino-3-thiooctane (AdoDATO), sulfonium-deaminated analogs of S-adenosyl(5')-3-methylthiopropylamine, p-hydroxymercuribenzoate and N-ethylmaleimide.
  Location: Cytoplasm
  Function: Involved in the biosynthesis of polyamines which play a significant role in the structural and functional organization in the chromoid of E.coli by compacting DNA and neutralizing negative charges. Catalyzes the irreversible transfer (ping-pong mechanism) of a propylamine group from the amino donor S-adenosylmethioninamine (decarboxy-AdoMet) to putrescine (1,4-diaminobutane) to yield spermidine. Cadaverine (1,5-diaminopentane) and spermidine can also be used as the propylamine acceptor.
  Evidence for the pathway: by sequence model
